ALOX12B (Homo sapiens): relations recorded in Comparative Toxicogenomics Database
Gene-to-gene relations here were derived automatically, often by joining two papers through a shared chemical. They need not mean that one gene acts on the other.

ALOX12B controls consumption of arachidonic acid [PMID 30258081].
ALOX12B has its expression controlled by INS [PMID 28628672]; TP53 [PMID 30258081].
ALOX12B is affected by 2,3,7,8-tetrachlorodibenzodioxine [PMID 17035482, 21296121, 23152189]; 3-isobutyl-1-methyl-7H-xanthine [PMID 28628672]; Arsenic [PMID 32525701]; CGP 52608 [PMID 28238834]; Lactic Acid [PMID 30851411]; N(alpha)-methyl-L-tryptophan [PMID 31054353]; aflatoxin B1 [PMID 22100608, 27153756]; benzo[a]pyrene [PMID 27901495, 30157460, 32234424]; bisphenol A [PMID 28628672]; cisplatin [PMID 27392435]; dexamethasone [PMID 28628672]; doxorubicin [PMID 30258081]; endosulfan [PMID 28108160]; ethyl methanesulfonate [PMID 23649840]; formaldehyde [PMID 27664576]; hydroquinone [PMID 31256213]; ibuprofen [PMID 17070997]; indometacin [PMID 28628672]; methyl methanesulfonate [PMID 23649840]; niclosamide [PMID 30258081]; sodium arsenite [PMID 28589171]; valproic acid [PMID 29154799].
ALOX12B is in a complex with RORA.